Differential activation of HIV-specific CD8+ T cells by native and heteroclitic peptides
Enhancing Human Immunodeficiency Virus-Specific CD8+ T Cell Responses with Heteroclitic Peptides. Adeolu Oyemade Adegoke, et al. Front Immunol. 2015;6:377. PMC4512150, F1

Differential activation of HIV-specific CD8+ T cells by native and heteroclitic peptides. (A) HIV-specific CD8+ T cell stimulation with HIV-1 native peptide epitopes increases PD-1 expression. PD-1 ligation with its ligand (PD-L) causes immediate phosphorylation of the immunoreceptor tyrosine-based inhibitory motifs (ITIM) and immunoreceptor tyrosine-based switch motifs (ITSM). Recruitment of SHP-2 to the tyrosine residues associated with PD-1 dephosphorylates TCR ζ chains, downregulates TCR signaling, and prevents the phosphorylation of ZAP-70. (B) Heteroclitic peptide stimulation increases tyrosine phosphorylation of ZAP-70 and TCR ζ chains, and also downregulates PD-1 expression on responding T cells (downregulated PD-1 is shown in dotted lines). Signals generated by heteroclitic peptide stimulation through the TCR somehow bypass the PD-1 signaling pathway; thereby improving T cell responses. (C) Heteroclitic peptide stimulation selectively activates a different subset of HIV-specific CD8+ T cells that express less PD-1 than the CD8+ T cells responding to the native peptide.
